Organisms with evidence: not recorded in this copy
Source: MetaCyc

Reaction steps:
1. arsenous acid + 3 glutathione => arsenic triglutathione + 3 H2O (spontaneous)
2. arsenic triglutathione + an [arsenite methyltransferase] => an arsenite-[arsenite methyltransferase] + 3 glutathione
   enzyme: arsenic methyltransferase, gene not recorded
3. S-adenosyl-L-methionine + an arsenite-[arsenite methyltransferase] + a reduced thioredoxin => S-adenosyl-L-homocysteine + a methylarsenite-[arsenite methyltransferase] + an oxidized thioredoxin + H+
   enzyme: arsenic methyltransferase, gene not recorded
4. S-adenosyl-L-methionine + a methylarsenite-[arsenite methyltransferase] + a reduced thioredoxin => S-adenosyl-L-homocysteine + a dimethylarsenite-[arsenite methyltransferase] + an oxidized thioredoxin + H+
   enzyme: arsenic methyltransferase, gene not recorded
5. S-adenosyl-L-methionine + a dimethylarsenite-[arsenite methyltransferase] + a reduced thioredoxin => S-adenosyl-L-homocysteine + trimethylarsine + an [arsenite methyltransferase] + an oxidized thioredoxin + H+
   enzyme: arsenic methyltransferase, gene not recorded
6. a dimethylarsenite-[arsenite methyltransferase] + H2O => dimethylarsonite + an [arsenite methyltransferase]
   enzyme: arsenic methyltransferase, gene not recorded
   follows step 4
7. a methylarsenite-[arsenite methyltransferase] + 2 H2O => methylarsonite + an [arsenite methyltransferase]
   enzyme: arsenic methyltransferase, gene not recorded
   follows step 3

Pathway name: arsenite methylation (bacterial)

Identifier: PWY-8266
Pathway class: Arsenic Compound Detoxification
Expected taxonomic range: Bacteria; Archaea
Key reactions: RXN-21028; 2.1.1.137-RXN; RXN-22330
